Organism: Anoxybacillus flavithermus (strain DSM 21510 / WK1)

Member: Queuine tRNA-ribosyltransferase, gene tgt (Aflv_0716), UniProt B7GFN1, EC 2.4.2.29
  7-aminomethyl-7-carbaguanine + guanosine(34) in tRNA = 7-aminomethyl-7-carbaguanosine(34) in tRNA + guanine [RHEA:24104]
  Cofactors: Zn(2+)
  Evidence for the pathway: by sequence model

Pathway: tRNA-queuosine biosynthesis (trna modification) in Anoxybacillus flavithermus (strain DSM 21510 / WK1).
